Metabolic regulation by BAF60c in skeletal muscle
The SWI/SNF chromatin-remodeling factors BAF60a, b, and c in nutrient signaling and metabolic control. Ruo-Ran Wang, et al. Protein Cell. 2018 Feb;9(2):207-215. PMC5818368, Figure 2

Metabolic regulation by BAF60c in skeletal muscle. BAF60c drives glycolytic muscle metabolism through Deptor-mediated AKT activation. Mechanistically, BAF60c forms a transcriptional complex with Six4 and recruits the SWI/SNF complex to the proximal Deptor promoter to induce Deptor gene expression. This pathway is important for muscle glucose metabolism and whole body glucose homeostasis in both physiological and diabetic states. In severe diabetic condition, expression of BAF60c and Deptor is downregulated due to activation of ERK pathway by meta-inflammation. Rescue of this pathway by either treatment with an ERK inhibitor or transgenic expression of BAF60c in skeletal muscle ameliorates insulin resistance and improves whole body glucose homeostasis in HFD-induced or genetically obese mice. Under physiological condition, BAF60c acts as a glucose sensor in skeletal muscle. Glucose triggers KATP channel-dependent Ca2+response, which elicits the phosphorylation and nuclear exclusion of HDAC5 downstream of CaMKII activation, resulting in BAF60c and Deptor induction and insulin-independent AKT activation. This glucose sensing pathway works in concert with insulin signaling pathway to maintain postprandial glucose homeostasis
